MNXR183254: chloroethane,donor:oxygen oxidoreductase (dechlorinating, acetaldehyde-forming)

Reaction: chloroethane + AH2 + O2 = A + chloride + acetaldehyde + H2O
Not balanced or not checked.
Compounds:
- chloroethane (MNXM10926; chebi:47554), C2H5Cl, charge 0, SMILES CCCl
- AH2 (MNXM1102421; seedM:cpd11610)
- O2 (MNXM735438; chebi:15379), O2, charge 0, SMILES O=O
- A (MNXM35; chebi:13193), H4*, charge 0, SMILES [H][*]([H])([H])[H]
- chloride (MNXM735978; chebi:17996), Cl, charge -1, SMILES [Cl-]
- acetaldehyde (MNXM75; chebi:15343), C2H4O, charge 0, SMILES CC=O
- H2O (WATER; mnx:WATER), H2O, charge 0, SMILES [H]O[H]

The same reaction in each source database:
- ModelSEED rxn39931 (chloroethane,donor:oxygen oxidoreductase (dechlorinating, acetaldehyde-forming)): O2 + AH2 + Chloroethane = H2O + Acetaldehyde + Cl- + A
